Data on one enzyme class from the literature (BRENDA)
Reaction: (2Z,6Z)-farnesyl diphosphate = 7-epizingiberene + diphosphate
Substrates and products in Solanum habrochaites: (2Z,6Z)-farnesyl diphosphate -> 7-epizingiberene + diphosphate (exclusively uses (2Z,6Z)-farnesyl-diphosphate; product: plus trace amounts of beta-sesquiphellandrene and curcumene) [Bleeker 2012]; (2Z,6Z)-farnesyl diphosphate -> 7-epizingiberene + diphosphate (product: additional products are R-curcumene and beta-sesquiphellandrene) [Gonzales-Vigil 2012]; no substrates: geranyl diphosphate, neryl diphosphate, (2E,6E)-farnesyl diphosphate [Gonzales-Vigil 2012]
KM in Solanum habrochaites: 0.007 mM for (2Z,6Z)-farnesyl diphosphate (pH not specified in the publication, temperature not specified in the publication) [Bleeker 2012]
kcat in Solanum habrochaites: 0.29 s-1 for (2Z,6Z)-farnesyl diphosphate (pH not specified in the publication, temperature not specified in the publication) [Bleeker 2012]
Function in Solanum habrochaites: physiological function (stable expression of short chain cis-prenyltransferase zFPS and 7-epizingiberene synthase in Solanum lycopersicum results in accumulation of 7-epizingiberene. The production of 7-epizingiberene has no repellent effect on spider mites in a choice assay, but has a strong effect on their fecundity. Mites placed on leaf disks of transgenic plants exhibit a 40% higher mortality and, after 4 d, an 81% reduction in the number of eggs) [Bleeker 2012]
Localisation in Solanum habrochaites: plastid [Bleeker 2012]
Source tissue in Solanum habrochaites: trichome [Bleeker 2012]
Subunits in Solanum habrochaites: x * 84000, calculated [Bleeker 2012]
Molecular weight in Solanum habrochaites: 84000 Da (x * 84000, calculated) [Bleeker 2012]
Application in Solanum habrochaites: agriculture (construction of an interspecific cross between Solanum lycopersicum cv Moneymaker and the wild tomato Solanum habrochaites PI127826 leads to production of 7-epizingiberene in a range of concentrations up to PI127826 levels in the F2 plants. Plants also accumulate monoterpenes and/or other sesquiterpenes at high concentrations. Data show a correlation between the concentration of 7-epizingiberene on the leaf surface and the defense against whiteflies. Stable expression of short chain cis-prenyltransferase zFPS and 7-epizingiberene synthase in Solanum lycopersicum results in accumulation of 7-epizingiberene. The production of 7-epizingiberene has no repellent effect on spider mites in a choice assay, but has a strong effect on their fecundity. Mites placed on leaf disks of transgenic plants exhibit a 40% higher mortality and, after 4 d, an 81% reduction in the number of eggs) [Bleeker 2012]
Substrates and products in Solanum habrochaites PI127826: (2Z,6Z)-farnesyl diphosphate -> 7-epizingiberene + diphosphate (exclusively uses (2Z,6Z)-farnesyl-diphosphate; product: plus trace amounts of beta-sesquiphellandrene and curcumene) [Bleeker 2012]

Enzyme: EC 4.2.3.142: 7-epizingiberene synthase [(2Z,6Z)-farnesyl diphosphate cyclizing].
Class: Lyases > Carbon-oxygen lyases > Acting on phosphates
Synonyms: la2167, ShZIS, terpene synthase 45, Zis
Protein in Solanum habrochaites: studied in [Bleeker 2012]; I2CM37 (c.f. EC 4.2.3.65) [Gonzales-Vigil 2012]
Names used in Solanum habrochaites: Zis [Bleeker 2012]; la2167 [Gonzales-Vigil 2012]; terpene synthase 45 [Gonzales-Vigil 2012]
Protein in Solanum habrochaites PI127826: studied in [Bleeker 2012]
Protein in Solanum lycopersicum: studied in [Bleeker 2012]
Names used in Solanum lycopersicum: ShZIS [Bleeker 2012]

References:
[Bleeker 2012] Bleeker, P.M.; Mirabella, R.; Diergaarde, P.J.; Vandoorn, A.; Tissier, A.; Kant, M.R.; Prins, M.; de Vos, M. Haring, M.A. and Schuurink, R.C. Improved herbivore resistance in cultivated tomato with the sesquiterpene biosynthetic pathway from a wild relative (2012), Proc. Natl. Acad. Sci. USA, 109, 20124-20129.
[Gonzales-Vigil 2012] Gonzales-Vigil, E.; Hufnagel, D.; Kim, J.; Last, R.; Barry, C. Evolution of TPS20-related terpene synthases influences chemical diversity in the glandular trichomes of the wild tomato relative Solanum habrochaites (2012), Plant J., 71, 921-935.